A mathematical model

Compartments: ThCell (size 1.3e-13); Cytosol (size 1e-13); Extracellular (size 1); Mitochondria (size 2e-14); Intermembrane (size 5e-15)

Species
- IFNg_ThCell [ThCell]: initial 0
- IL22 [ThCell]: symbol IL22_ThCell; initial 0
- IL12-IL12R [ThCell]: symbol IL12_IL12R; initial 0
- IL18-IL18R [ThCell]: symbol IL18_IL18R; initial 0
- IL23-IL23R [ThCell]: symbol IL23_IL23R; initial 0
- L-PPARg [ThCell]: symbol L_PPARg; initial 0
- STAT3-P [ThCell]: symbol STAT3_P; initial 0
- STAT4-P [ThCell]: symbol STAT4_P; initial 0
- Tbet-P [ThCell]: symbol Tbet_P; initial 0
- IFNg-IFNgR [ThCell]: symbol IFNg_IFNgR; initial 0
- IFNgR [ThCell]: initial 4.36e-07
- SOCS1-JAKs [ThCell]: symbol SOCS1_JAKs; initial 0
- AhR-P [ThCell]: symbol AhR_P; initial 0
- GATA3-P [ThCell]: symbol GATA3_P; initial 0
- IL21-IL21R [ThCell]: symbol IL21_IL21R; initial 0
- STAT5-P [ThCell]: symbol STAT5_P; initial 0
- IL10-IL10R [ThCell]: symbol IL10_IL10R; initial 0
- IL10R [ThCell]: initial 4.4e-07
- IL12R [ThCell]: initial 1.17e-07
- RORgt-ligand [ThCell]: symbol RORgt_ligand; initial 0
- IL17-IL17R [ThCell]: symbol IL17_IL17R; initial 0
- IL17R [ThCell]: initial 1.3e-07
- IL18R [ThCell]: initial 5.22e-09
- STAT6-P [ThCell]: symbol STAT6_P; initial 0
- IL21R [ThCell]: initial 8.24e-08
- acetylated-FOXP3 [ThCell]: symbol acetylated_FOXP3; initial 0
- IL2-IL2R [ThCell]: symbol IL2_IL2R; initial 0
- IL2R [ThCell]: initial 6.44e-09
- STAT1-P [ThCell]: symbol STAT1_P; initial 0
- IL4-IL4R [ThCell]: symbol IL4_IL4R; initial 0
- IL4R [ThCell]: initial 5.26e-07
- IL6-IL6R [ThCell]: symbol IL6_IL6R; initial 0
- IL6R [ThCell]: initial 1.97e-10
- IL23R [ThCell]: initial 1.24e-10
- IRAK1-P [ThCell]: symbol IRAK1_P; initial 0
- TGFb-TGFbR [ThCell]: symbol TGFb_TGFbR; initial 0
- TGFbR [ThCell]: initial 6.46e-08
- IL9-IL9R [ThCell]: symbol IL9_IL9R; initial 0
- IL9R [ThCell]: initial 1.16e-09
- IL22-IL22R [ThCell]: symbol IL22_IL22R; initial 0
- IL22R [ThCell]: initial 0
- TNFa-TNFaR [ThCell]: symbol TNFa_TNFaR; initial 0
- TNFaR [ThCell]: initial 4.87e-08
- STAT4 [ThCell]: initial 3.94e-07
- JAK1-P [ThCell]: symbol JAK1_P; initial 0
- STAT1 [ThCell]: initial 3.48e-07
- Tbet [ThCell]: initial 2.22e-09
- JAK1 [ThCell]: initial 8.79e-07
- SOCS1 [ThCell]: initial 2.55e-07
- GATA3 [ThCell]: initial 1.5e-07
- STAT6 [ThCell]: initial 4.69e-07
- STAT5 [ThCell]: initial 4.08e-07
- FOXP3 [ThCell]: initial 6.61e-09
- IRAK1 [ThCell]: initial 2.07e-07
- STAT3 [ThCell]: initial 8.56e-07
- RORgt [ThCell]: initial 6.49e-11
- PPARg [ThCell]: initial 6.79e-12
- IL23_pool [Extracellular]: symbol IL23_Local; initial 1e-13; fixed
- IL18_pool [Extracellular]: symbol IL18_Local; initial 1e-13; fixed
- IFNg_pool [ThCell]: symbol IFNg_Local; initial 1e-13; fixed
- IL10_pool [Extracellular]: symbol IL10_Local; initial 1e-13; fixed
- IL12_pool [Extracellular]: symbol IL12_Local; initial 1e-13; fixed
- IL17_pool [Extracellular]: symbol IL17_Local; initial 1e-13; fixed
- IL2_pool [Extracellular]: symbol IL2_Local; initial 1e-13; fixed
- IL21_pool [Extracellular]: symbol IL21_Local; initial 1e-13; fixed
- IL4_pool [Extracellular]: symbol IL4_Local; initial 1e-13; fixed
- IL6_pool [Extracellular]: symbol IL6_Local; initial 1e-13; fixed
- IL9_pool [Extracellular]: symbol IL9_Local; initial 1e-13; fixed
- TGFb_pool [Extracellular]: symbol TGFb_Local; initial 1e-13; fixed
- TNFa_pool [Extracellular]: symbol TNFa_Local; initial 1e-13; fixed
- AhR [ThCell]: initial 1.34e-07
- FICZ [ThCell]: initial 1e-13
- ABA_pool [ThCell]: symbol BT11_pool; initial 1e-11; fixed
- enz_LANCL2 [ThCell]: initial 5.73e-08; fixed
- LANCL2-ABA [ThCell]: symbol LANCL2_BT11; initial 0
- enz_GAPDH [Cytosol]: initial 2.24e-06; fixed
- enz_LDHA [Cytosol]: initial 0; fixed
- G1,5L6P [Cytosol]: symbol G1_5L6P; initial 1e-06
- NADP_S [Cytosol]: initial 1e-06; fixed
- enz_PGL [Cytosol]: initial 2.22e-07; fixed
- Malate [Mitochondria]: symbol Malate_Mitochondria; initial 1e-06
- Ribulose-5P [Cytosol]: symbol Ribulose_5P; initial 1e-06
- Gluconate-6P [Cytosol]: symbol Gluconate_6P; initial 1e-06
- enz_PGAM [Cytosol]: initial 1.54e-07; fixed
- enz_PGD [Cytosol]: initial 7.65e-08; fixed
- enz_ACSL [Cytosol]: initial 4.21e-08; fixed
- NADH_S_OXPHOS [Mitochondria]: initial 0; fixed
- NADH_P_IDH [Mitochondria]: initial 0
- NADH_P_MDH [Mitochondria]: initial 0
- NADH_P_OGDH [Mitochondria]: initial 0
- NADH_P_PDH [Mitochondria]: initial 0
- NAD_P_OXPHOS [Cytosol]: initial 0
- Succinyl-CoA [Mitochondria]: symbol Succinyl_CoA; initial 1e-06
- ATP_S [Mitochondria]: symbol ATP_S_Mitochondria; initial 1e-06; fixed
- a-KG [Mitochondria]: symbol a_KG_Mitochondria; initial 1e-06; fixed
- OAA [Mitochondria]: symbol OAA_Mitochondria; initial 1e-05
- Succinate [Mitochondria]: initial 1e-06
- Isocitrate [Mitochondria]: initial 1e-06
- Citrate [Mitochondria]: symbol Citrate_Mitochondria; initial 1e-06
- ATP_S [Cytosol]: symbol ATP_S_Cytosol; initial 1e-06; fixed
- enz_G6PC [Cytosol]: initial 1e-10; fixed
- enz_G6PD [Cytosol]: initial 0; fixed
- ADP_S [Cytosol]: symbol ADP_S_Cytosol; initial 1e-06; fixed
- Pyruvate [Mitochondria]: symbol Pyruvate_Mitochondria; initial 1e-06
- NADPH_P_PGD [Cytosol]: initial 0
- NADH_P_LDHB [Cytosol]: initial 0
- NADH_P_GAPDH [Cytosol]: initial 0
- FAD_P_OXPHOS [Mitochondria]: initial 0
- ADP_P_PFK [Cytosol]: initial 0
- NADPH_P_G6PD [Cytosol]: initial 0
- enz_LDHB [Cytosol]: initial 3.57e-06; fixed
- ADP_P_HK [Cytosol]: initial 0
- NAD_P_LDHA [Cytosol]: initial 0
- FADH2_S_OXPHOS [Mitochondria]: initial 0; fixed
- FADH2_P_SDH [Mitochondria]: initial 0
- NADH_S [Cytosol]: symbol NADH_S_Cytosol; initial 1e-06; fixed
- ADP_S [Mitochondria]: symbol ADP_S_Mitochondria; initial 1e-06; fixed
- ATP_P_PGK [Cytosol]: initial 0
- FAD_S [Mitochondria]: initial 0.001; fixed
- ATP_P_PK [Cytosol]: initial 0
- ATP_P_SUCL [Mitochondria]: initial 0
- Glucose [Cytosol]: symbol Glucose_Cytosol; initial 1e-06
- F1,6-BP [Cytosol]: symbol F1_6_BP; initial 1e-06
- G6-P [Cytosol]: symbol G6_P; initial 1e-06
- 2-PG [Cytosol]: symbol _2_PG; initial 1e-06
- Pyruvate [Cytosol]: symbol Pyruvate_Cytosol; initial 1e-06
- Trans-enoyl-CoA [Mitochondria]: symbol Trans_enoyl_CoA; initial 1e-06
- 1,3-BPG [Cytosol]: symbol _1_3_BPG; initial 1e-06
- 3-PG [Cytosol]: symbol _3_PG; initial 1e-06
- Acetoacetyl-CoA [Mitochondria]: symbol Acetoacetyl_CoA; initial 1e-06
- FA [Cytosol]: symbol FA_Cytosol; initial 1e-06
- Acetyl-CoA [Mitochondria]: symbol Acetyl_CoA_Mitochondria; initial 2e-05
- PEP [Cytosol]: initial 4.2001e-07
- F6-P [Cytosol]: symbol F6_P; initial 1e-06
- L-3-Hydroxyacyl-CoA [Mitochondria]: symbol L_3_Hydroxyacyl_CoA; initial 1e-06
- FA [Extracellular]: symbol FA_Extracellular; initial 0.002; fixed
- Glucose [Extracellular]: symbol Glucose_Extracellular; initial 0.005; fixed
- enz_OGDH [Cytosol]: initial 6.64e-08; fixed
- Lactate [Cytosol]: symbol Lactate_Cytosol; initial 1e-06
- Fumarate [Mitochondria]: initial 1e-06
- NAD_S [Mitochondria]: symbol NAD_S_Mitochondria; initial 1e-06; fixed
- G3-P [Cytosol]: symbol G3_P; initial 1e-06
- NAD_S [Cytosol]: symbol NAD_S_Cytosol; initial 1e-06; fixed
- enz_ECH [Mitochondria]: initial 1.03e-07; fixed
- enz_PFK [Cytosol]: initial 4.03e-07; fixed
- enz_HADH [Mitochondria]: initial 6.57e-08; fixed
- enz_CACT [Intermembrane]: initial 1.49e-08; fixed
- enz_CPT1a [Intermembrane]: initial 5.16e-08; fixed
- enz_CPT2 [Intermembrane]: initial 5.16e-08; fixed
- enz_ENO1 [Cytosol]: initial 8.08e-07; fixed
- enz_GLUT [Cytosol]: initial 2.34e-07; fixed
- enz_SDH [Mitochondria]: initial 2.69e-07; fixed
- enz_PDH [Mitochondria]: initial 1.98e-07; fixed
- enz_ACAA [Mitochondria]: initial 2.71e-07; fixed
- enz_HK [Cytosol]: initial 3.07e-07; fixed
- enz_FH [Mitochondria]: initial 8.19e-08; fixed
- enz_ACAD [Mitochondria]: initial 3.05e-08; fixed
- enz_PK [Cytosol]: initial 5.52e-07; fixed
- enz_ACO [Mitochondria]: initial 1.83e-07; fixed
- enz_GPI [Cytosol]: initial 1.69e-07; fixed
- enz_PGK [Cytosol]: initial 3.55e-07; fixed
- enz_IDH [Mitochondria]: initial 1.85e-07; fixed
- enz_ALDO [Cytosol]: initial 1.42e-06; fixed
- enz_SUCL [Mitochondria]: initial 4.33e-08; fixed
- enz_CS [Mitochondria]: initial 5.33e-07; fixed
- Glutamine [Mitochondria]: symbol Glutamine_Mitochondria; initial 1e-06
- NAD_P_GAPDH [Cytosol]: initial 0
- enz_ComplexII [Mitochondria]: initial 7.71e-08; fixed
- ATP_P_OXPHOS [Mitochondria]: initial 1e-06
- enz_GLUD [Intermembrane]: initial 3.12e-07; fixed
- a-KG [Cytosol]: symbol a_KG_Cytosol; initial 1e-06
- enz_GLS [Cytosol]: initial 2.26e-07; fixed
- NADH_P_GLUD [Mitochondria]: initial 1e-06
- enz_MDH2 [Mitochondria]: initial 3.4e-07; fixed
- SHL7P [Cytosol]: initial 1e-06
- Malate [Cytosol]: symbol Malate_Cytosol; initial 1e-06
- NAD_P_GLUD [Mitochondria]: initial 1e-06
- OAA [Cytosol]: symbol OAA_Cytosol; initial 1e-06
- Acyl-CoA [Mitochondria]: symbol Acyl_CoA_Mitochondria; initial 1e-06
- Ribose-5P [Cytosol]: symbol Ribose_5P; initial 1e-06
- E-5P [Cytosol]: symbol E_5P; initial 1e-06
- Glutamate [Mitochondria]: symbol Glutamate_Mitochondria; initial 1e-06
- ADP_P_PGK [Cytosol]: initial 0
- Acyl-CoA [Cytosol]: symbol Acyl_CoA_Cytosol; initial 1e-06
- enz_FBP [Cytosol]: initial 3.52e-08; fixed
- enz_SLC1A3 [Intermembrane]: initial 1e-10; fixed
- enz_GOT1 [Cytosol]: initial 3.11e-08; fixed
- NAD_P_MDH1 [Cytosol]: initial 0
- Glutamine [Cytosol]: symbol Glutamine_Cytosol; initial 0.00056; fixed
- enz_GOT2 [Mitochondria]: initial 7.81e-08; fixed
- enz_SLC27A1 [Cytosol]: initial 1.98e-08; fixed
- enz_MDH1 [Cytosol]: initial 4.04e-07; fixed
- enz_ASCT2 [Cytosol]: initial 2.47e-08; fixed
- enz_RPI [Cytosol]: initial 2.85e-07; fixed
- enz_TKT [Cytosol]: initial 3.69e-07; fixed
- Aspartate [Mitochondria]: symbol Aspartate_Mitochondria; initial 1e-06
- Aspartate [Cytosol]: symbol Aspartate_Cytosol; initial 1e-06
- Acyl_Carnitine [Cytosol]: symbol Acyl_Carnitine_Cytosol; initial 1e-06
- enz_TAL [Cytosol]: initial 1.87e-10; fixed
- enz_ComplexI [Mitochondria]: initial 5.92e-07; fixed
- H [Mitochondria]: symbol H_Mitochondria; initial 0.01
- enz_RPE [Cytosol]: initial 1.89e-08; fixed
- enz_MPC [Cytosol]: initial 7e-08; fixed
- Glutamate [Cytosol]: symbol Glutamate_Cytosol; initial 1e-06
- H [Intermembrane]: symbol H_Intermembrane; initial 0.01
- enz_ATPase [Intermembrane]: initial 1.07e-07; fixed
- Acyl_Carnitine [Mitochondria]: symbol Acyl_Carnitine_Mitochondria; initial 1e-06
- X-5P [Cytosol]: symbol X_5P; initial 1e-06
- ADP_P_SUCL [Mitochondria]: initial 0
- enz_SLC25A11 [Intermembrane]: initial 9.28e-08; fixed
- PDH-P [Cytosol]: symbol PDH_P; initial 0
- enz_PC [Mitochondria]: initial 1.11999e-08; fixed
- FAD_P_SDH [Mitochondria]: initial 0
- enz_MCT4 [Cytosol]: symbol enz_MCT; initial 3.57e-08; fixed
- enz_PDK [Cytosol]: initial 8.94999e-08; fixed
- PDK-P [Cytosol]: symbol PDK_P; initial 0
- enz_PCK1 [Cytosol]: initial 1e-10; fixed
- NADH_S [Mitochondria]: symbol NADH_S_Mitochondria; initial 1e-06; fixed
- ADP_P_PC [Mitochondria]: initial 0
- enz_ME2 [Mitochondria]: initial 6.61e-08; fixed
- Lactate [Extracellular]: symbol Lactate_Extracellular; initial 0
- enz_ME1 [Mitochondria]: initial 1e-10; fixed
- FADH2_S [Mitochondria]: initial 1e-06; fixed
- enz_ACLY [Mitochondria]: initial 1.11e-07; fixed
- Acetyl-CoA [Cytosol]: symbol Acetyl_CoA_Cytosol; initial 1e-13
- NADPH_tot [Cytosol]: initial 0; fixed
- Citrate [Cytosol]: symbol Citrate_Cytosol; initial 1e-07
- enz_SLC25A1 [Mitochondria]: initial 0; fixed
- Malonyl-CoA [Cytosol]: symbol Malonyl_CoA; initial 1e-07
- enz_ACACA [Cytosol]: initial 1.6e-08; fixed
- Palmitoyl-CoA [Cytosol]: symbol Palmitoyl_CoA; initial 1e-07
- enz_FASN [Cytosol]: initial 2.21e-07; fixed
- enz_PDK-A [Mitochondria]: symbol enz_PDK_A; initial 1e-13
- enz_PC-A [Mitochondria]: symbol enz_PC_A; initial 1e-13
- enz_CACT-M [Cytosol]: symbol enz_CACT_M; initial 0; fixed
- enz_PDK_tot [Mitochondria]: initial 8.95e-08; fixed
- produced_IFNg [ThCell]: initial 1.09e-09; fixed
- produced_IL2 [ThCell]: initial 1e-11; fixed
- produced_IL4 [ThCell]: initial 1e-11; fixed
- produced_IL10 [ThCell]: initial 1.54e-10; fixed
- produced_IL12 [ThCell]: initial 3.88e-09; fixed
- produced_IL17 [ThCell]: initial 1e-11; fixed
- produced_IL21 [ThCell]: initial 1e-11; fixed
- produced_IL22 [ThCell]: initial 1e-11; fixed
- produced_IL23 [ThCell]: initial 3.32e-07; fixed
- produced_TGFb [ThCell]: initial 6.34e-07; fixed
- produced_TNFa [ThCell]: initial 6.74e-09; fixed
- enz_MCT1 [Cytosol]: initial 3.97e-08; fixed
- Lactate_exported [Cytosol]: initial 0
- PEP [Mitochondria]: symbol PEP_Mitochondria; initial 4.2001e-07
- enz_PCK2 [Mitochondria]: initial 1.54e-08; fixed

Reactions
1. (IM) IFNg receptor binding: IFNg_pool [ThCell] + IFNgR [ThCell] <=> IFNg-IFNgR [ThCell]
   modifier: SOCS1-JAKs [ThCell]
   rate = ThCell * Mass_Action_2_Substrate__reversible(k1, k2, IFNg_IFNgR, IFNg_Local, IFNgR)
   with k1 = 3.6e+11, k2 = 5.4
2. (IM) IL10 receptor binding: IL10_pool [Extracellular] + IL10R [ThCell] <=> IL10-IL10R [ThCell]
   rate = ThCell * Mass_Action_2_Substrate__reversible(k1, k2, IL10_IL10R, IL10_Local, IL10R)
   with k1 = 3.6e+11, k2 = 1.43942
3. (IM) IL12 receptor binding: IL12_pool [Extracellular] + IL12R [ThCell] <=> IL12-IL12R [ThCell]
   rate = ThCell * Mass_Action_2_Substrate__reversible(k1, k2, IL12_IL12R, IL12_Local, IL12R)
   with k1 = 3.6e+11, k2 = 180
4. (IM) IL17 receptor binding: IL17_pool [Extracellular] + IL17R [ThCell] <=> IL17-IL17R [ThCell]
   rate = ThCell * Mass_Action_2_Substrate__reversible(k1, k2, IL17_IL17R, IL17_Local, IL17R)
   with k1 = 3.6e+11, k2 = 1800
5. (IM) IL18 receptor binding: IL18_pool [Extracellular] + IL18R [ThCell] <=> IL18-IL18R [ThCell]
   modifier: STAT6-P [ThCell]
   rate = ThCell * Mass_Action_2_Substrate__reversible(k1, k2, IL18_IL18R, IL18_Local, IL18R)
   with k1 = 3.6e+11, k2 = 5.26604
6. (IM) IL21 receptor binding: IL21_pool [Extracellular] + IL21R [ThCell] <=> IL21-IL21R [ThCell]
   modifiers: STAT5-P [ThCell], IL17-IL17R [ThCell]
   rate = ThCell * Mass_Action_2_Substrate__reversible(k1, k2, IL21_IL21R, IL21_Local, IL21R)
   with k1 = 3.6e+11, k2 = 25.2
7. (IM) IL23 receptor binding: IL23_pool [Extracellular] + IL23R [ThCell] <=> IL23-IL23R [ThCell]
   modifier: Tbet-P [ThCell]
   rate = ThCell * Mass_Action_2_Substrate__reversible(k1, k2, IL23_IL23R, IL23_Local, IL23R)
   with k1 = 3.6e+11, k2 = 1368
8. (IM) IL2 receptor binding: IL2_pool [Extracellular] + IL2R [ThCell] <=> IL2-IL2R [ThCell]
   rate = ThCell * Mass_Action_2_Substrate__reversible(k1, k2, IL2_IL2R, IL2_Local, IL2R)
   with k1 = 3.6e+11, k2 = 10800
9. (IM) IL4 receptor binding: IL4_pool [Extracellular] + IL4R [ThCell] <=> IL4-IL4R [ThCell]
   modifier: SOCS1-JAKs [ThCell]
   rate = ThCell * Mass_Action_2_Substrate__reversible(k1, k2, IL4_IL4R, IL4_Local, IL4R)
   with k1 = 3.6e+11, k2 = 55.8
10. (IM) IL6 receptor binding: IL6_pool [Extracellular] + IL6R [ThCell] <=> IL6-IL6R [ThCell]
   rate = ThCell * Mass_Action_2_Substrate__reversible(k1, k2, IL6_IL6R, IL6_Local, IL6R)
   with k1 = 3.6e+11, k2 = 72
11. (IM) TGFb receptor binding: TGFb_pool [Extracellular] + TGFbR [ThCell] <=> TGFb-TGFbR [ThCell]
   rate = ThCell * Mass_Action_2_Substrate__reversible(k1, k2, TGFb_TGFbR, TGFb_Local, TGFbR)
   with k1 = 3.6e+11, k2 = 12.6
12. (IM) IL9 receptor binding: IL9_pool [Extracellular] + IL9R [ThCell] <=> IL9-IL9R [ThCell]
   rate = ThCell * Mass_Action_2_Substrate__reversible(k1, k2, IL9_IL9R, IL9_Local, IL9R)
   with k1 = 3.6e+11, k2 = 36
13. (IM) IL22 receptor binding: IL22 [ThCell] + IL22R [ThCell] <=> IL22-IL22R [ThCell]
   rate = ThCell * Mass_Action_2_Substrate__reversible(k1, k2, IL22_IL22R, IL22_ThCell, IL22R)
   with k1 = 3.6e+11, k2 = 0.36
14. (IM) TNFa receptor binding: TNFa_pool [Extracellular] + TNFaR [ThCell] <=> TNFa-TNFaR [ThCell]
   rate = ThCell * Mass_Action_2_Substrate__reversible(k1, k2, TNFa_TNFaR, TNFa_Local, TNFaR)
   with k1 = 3.6e+11, k2 = 14.4
15. (IM) FOXP3 activation: FOXP3 [ThCell] <=> acetylated-FOXP3 [ThCell]
   modifiers: STAT6-P [ThCell], STAT3-P [ThCell], IL6-IL6R [ThCell], STAT1-P [ThCell], TGFb-TGFbR [ThCell], STAT5-P [ThCell], L-PPARg [ThCell], TNFa-TNFaR [ThCell], IL10-IL10R [ThCell], LANCL2-ABA [ThCell]
   rate = ThCell * foxp3_0(Vf, FOXP3, ki1, n1, STAT6_P, ki2, n2, STAT3_P, ki3, n3, IL6_IL6R, ki4, n4, STAT1_P, c1, TGFb_TGFbR, n5, ka1, c2, STAT5_P, n6, ka2, c3, L_PPARg, n7, ka3, c4, TNFa_TNFaR, n8, ka4, c5, IL10_IL10R, n9, ka5, c7, LANCL2_BT11, n11, ka7, Vr, acetylated_FOXP3)
   with Vf = 16.1744, ki1 = 4.94095e-07, n1 = 0.929973, ki2 = 1.30231e-12, n2 = 0.883737, ki3 = 1.4725e-10, n3 = 1.53494, ki4 = 5.39763e-08, n4 = 1.19126, c1 = 12125.6, n5 = 1.30866, ka1 = 2.44765e-05, c2 = 19633.7, n6 = 1.11051, ka2 = 1.72076e-08, c3 = 0.230021, n7 = 1.35537, ka3 = 1.29495e-05, c4 = 7.20295, n8 = 1.32092, ka4 = 2.38547e-08, c5 = 731.139, n9 = 1.64437, ka5 = 1.83654e-05, c7 = 71562, n11 = 1.3, ka7 = 1.22462e-07, Vr = 0.1
16. (IM) STAT4 activation: STAT4 [ThCell] <=> STAT4-P [ThCell]
   modifiers: IL21-IL21R [ThCell] (lowers the rate), GATA3-P [ThCell] (lowers the rate), IL12-IL12R [ThCell] (raises the rate), IL23-IL23R [ThCell] (raises the rate)
   rate = ThCell * _2_DOWN__2_UP_TF_v2(Vf, STAT4, ki1, n1, IL21_IL21R, ki2, n2, GATA3_P, c1, IL12_IL12R, n3, ka1, c2, IL23_IL23R, n4, ka2, Vr, STAT4_P)
   with Vf = 0.0602925, ki1 = 0.000126657, n1 = 1.06245, ki2 = 2.3043e-07, n2 = 1.37371, c1 = 259.363, n3 = 0.928568, ka1 = 4.98681e-08, c2 = 421.43, n4 = 1.24541, ka2 = 3.95743e-10, Vr = 0.1
17. (IM) Tbet activation: Tbet [ThCell] <=> Tbet-P [ThCell]
   modifiers: TGFb-TGFbR [ThCell], STAT3-P [ThCell], GATA3-P [ThCell], LANCL2-ABA [ThCell], STAT4-P [ThCell], STAT1-P [ThCell], IFNg-IFNgR [ThCell], IL2-IL2R [ThCell]
   rate = ThCell * _4_DOWN__4_UP_TF_v2(Vf, Tbet, ki1, n1, TGFb_TGFbR, ki2, n2, STAT3_P, ki3, n3, GATA3_P, ki4, n4, LANCL2_BT11, c1, STAT4_P, n5, ka1, c2, STAT1_P, n6, ka2, c3, IFNg_IFNgR, n7, ka3, c4, IL2_IL2R, n8, ka4, Vr, Tbet_P)
   with Vf = 8.63123e-07, ki1 = 7.20718e-07, n1 = 1.04225, ki2 = 1.062e-05, n2 = 1.15008, ki3 = 4.92265e-05, n3 = 0.989115, ki4 = 1.1695e-08, n4 = 1.00385, c1 = 2394.94, n5 = 1.10812, ka1 = 2.86903e-14, c2 = 396.411, n6 = 1.20378, ka2 = 3.20328e-05, c3 = 54167.8, n7 = 1.49994, ka3 = 5.90437e-07, c4 = 9451.08, n8 = 1.52672, ka4 = 1.1695e-08, Vr = 0.1
18. (IM) STAT1 activation: STAT1 [ThCell] <=> STAT1-P [ThCell]
   modifiers: L-PPARg [ThCell] (lowers the rate), JAK1-P [ThCell] (raises the rate), IL21-IL21R [ThCell] (raises the rate), IFNg-IFNgR [ThCell]
   rate = ThCell * _1_DOWN__3_UP_TF_v2(Vf, STAT1, ki1, n1, L_PPARg, c1, JAK1_P, n2, ka1, c2, IL21_IL21R, n3, ka2, c3, IFNg_IFNgR, n4, ka3, Vr, STAT1_P)
   with Vf = 5.13552e+09, ki1 = 2.24345e-06, n1 = 0.979492, c1 = 42.7822, n2 = 1.49896, ka1 = 3.48554e-08, c2 = 81.8774, n3 = 0.813124, ka2 = 1.72788e-06, c3 = 17.0613, n4 = 1.10605, ka3 = 4.23525e-17, Vr = 0.1
19. (IM) JAK1 activation: JAK1 [ThCell] <=> JAK1-P [ThCell]
   modifiers: L-PPARg [ThCell] (lowers the rate), SOCS1-JAKs [ThCell] (lowers the rate), IFNg-IFNgR [ThCell] (raises the rate)
   rate = ThCell * _2_DOWN__1_UP_TF_v2(Vf, JAK1, ki1, n1, L_PPARg, ki2, n2, SOCS1_JAKs, c1, IFNg_IFNgR, n3, ka1, Vr, JAK1_P)
   with Vf = 7.86351e+12, ki1 = 2.26941e-14, n1 = 1.18056, ki2 = 3.15829e-07, n2 = 1.08354, c1 = 0.0190923, n3 = 1.14687, ka1 = 3.15848e-09, Vr = 0.1
20. (IM) SOCS1 activation: SOCS1 [ThCell] <=> SOCS1-JAKs [ThCell]
   modifiers: STAT1-P [ThCell] (raises the rate), Tbet-P [ThCell] (raises the rate)
   rate = ThCell * _0_DOWN__2_UP_TF_v2(Vf, SOCS1, c1, STAT1_P, n1, ka1, c2, Tbet_P, n2, ka2, Vr, SOCS1_JAKs)
   with Vf = 0.0191372, c1 = 746.941, n1 = 0.883939, ka1 = 8.77361e-11, c2 = 5.86786, n2 = 1.1648, ka2 = 1.3694e-06, Vr = 0.1
21. (IM) GATA3 activation: GATA3 [ThCell] <=> GATA3-P [ThCell]
   modifiers: Tbet-P [ThCell], STAT3-P [ThCell], TGFb-TGFbR [ThCell], STAT6-P [ThCell], L-PPARg [ThCell]
   rate = ThCell * _3_DOWN__2_UP_TF_v2(Vf, GATA3, ki1, n1, Tbet_P, ki2, n2, STAT3_P, ki3, n3, TGFb_TGFbR, c1, STAT6_P, n4, ka1, c2, L_PPARg, n5, ka2, Vr, GATA3_P)
   with Vf = 5.28906e+09, ki1 = 3.41038e-12, n1 = 0.949808, ki2 = 1.53803e-11, n2 = 1.19523, ki3 = 1.35974e-12, n3 = 1.05095, c1 = 695.245, n4 = 3.20855, ka1 = 1.28748e-06, c2 = 3.2717, n5 = 1.37212, ka2 = 0.000398629, Vr = 0.1
22. (IM) STAT6 activation: STAT6 [ThCell] <=> STAT6-P [ThCell]
   modifiers: IFNg-IFNgR [ThCell] (lowers the rate), IL4-IL4R [ThCell] (raises the rate)
   rate = ThCell * _1_DOWN__1_UP_TF_v2(Vf, STAT6, ki1, n1, IFNg_IFNgR, c1, IL4_IL4R, n2, ka1, Vr, STAT6_P)
   with Vf = 0.174954, ki1 = 6.48108e-06, n1 = 0.81557, c1 = 135.169, n2 = 1.75296, ka1 = 6.73906e-08, Vr = 0.1

This is Baker(2022) - Immunometabolic Model (BioModels MODEL2211070001).



Novel computational modeling of bioenergetic mechanisms that modulate CD4+ T cell effector and regulatory functions
ABSTRACT
We built a novel computational model of complex mechanisms at the intersection of immunity and metabolism that regulate CD4+ T cell effector and regulatory functions by using coupled ordinary differential equations. The model provides an improved understanding of how CD4+ T cells are shaping the immune response during C. difficile infection (CDI), and how they may be targeted pharmacologically to produce a more robust regulatory response, which is associated with improved disease outcomes during CDI and other diseases. LANCL2 activation during CDI decreased the effector response, increased regulatory response, and modulated metabolism to be more aligned with regulatory phenotypes. Interestingly, LANCL2 activation provided greater immune and metabolic modulation compared to the addition of exogenous IL-2. Additionally, we identified gluconeogenesis via PEPCK-M as potentially responsible for increased immunosuppressive behavior in Treg cells. The model can perturb immune signaling and metabolism within a CD4+ T cell and obtain clinically relevant results that help identify novel drug targets and pathways that can be altered for therapeutic effects. (part 1 of 3)